Other_receptors;Plexin
Organism: Homo sapiens
Source: Almen2009, classes

Members (8):
1. PLXNA1, PLXNA3, PLXNA4, PLXNB1, PLXNB2, PLXNB3, PLXNC1, PLXND1